L-leucine biosynthesis in Shewanella sp. (strain MR-4)

Class: Amino-acid biosynthesis

Sub-pathway: L-leucine from 3-methyl-2-oxobutanoate
Step 1 of 4: 2-isopropylmalate synthase, gene leuA (Shewmr4_3588), UniProt Q0HE65, EC 2.3.3.13
  3-methyl-2-oxobutanoate + acetyl-CoA + H2O = (2S)-2-isopropylmalate + CoA + H(+) [RHEA:21524]
  Cofactors: Mn(2+)
  Location: Cytoplasm
  Evidence for the pathway: by sequence model
Step 2 of 4: 3-isopropylmalate dehydratase large subunit, gene leuC (Shewmr4_3586), UniProt Q0HE67, EC 4.2.1.33
  (2R,3S)-3-isopropylmalate = (2S)-2-isopropylmalate [RHEA:32287]
  Cofactors: [4Fe-4S] cluster
  Function: Catalyzes the isomerization between 2-isopropylmalate and 3-isopropylmalate, via the formation of 2-isopropylmaleate.
  Evidence for the pathway: by sequence model
Step 2 of 4: 3-isopropylmalate dehydratase small subunit, gene leuD (Shewmr4_3585), UniProt Q0HE68, EC 4.2.1.33
  (2R,3S)-3-isopropylmalate = (2S)-2-isopropylmalate [RHEA:32287]
  Evidence for the pathway: by sequence model
